streptothricin D + acetyl-CoA = N(beta)-acetylstreptothricin D + CoA + H(+)
Rhea reaction RHEA:57004

Left side:
- streptothricin D [streptothricin D(5+)]: CHEBI:60829; formula C31H63N12O10, charge 5; SMILES NC(=O)O[C@@H]1[C@@H](O)[C@@H](NC(=O)C[C@@H]([NH3+])CCCNC(=O)C[C@@H]([NH3+])CCCNC(=O)C[C@@H]([NH3+])CCC[NH3+])[C@H](/[NH+]=C2\N[C@@H]3[C@H](O)CNC(=O)[C@H]3N2)O[C@@H]1CO
- acetyl-CoA [acetyl-CoA(4−)]: CHEBI:57288; formula C23H34N7O17P3S, charge -4; SMILES CC(=O)SCCNC(=O)CCNC(=O)[C@H](O)C(C)(C)COP(=O)([O-])OP(=O)([O-])OC[C@H]1O[C@@H](n2cnc3c(N)ncnc32)[C@H](O)[C@@H]1OP(=O)([O-])[O-]
Right side:
- N(beta)-acetylstreptothricin D [Nβ-acetylstreptothricin D(4+)]: CHEBI:141396; formula C33H64N12O11, charge 4; SMILES CC(=O)N[C@@H](CCCNC(=O)C[C@@H]([NH3+])CCCNC(=O)C[C@@H]([NH3+])CCC[NH3+])CC(=O)N[C@@H]1[C@H](O)[C@@H](OC(N)=O)[C@@H](CO)O[C@H]1/[NH+]=C1/N[C@@H]2[C@H](O)CNC(=O)[C@H]2N1
- CoA [coenzyme A(4−)]: CHEBI:57287; formula C21H32N7O16P3S, charge -4; SMILES CC(C)(COP(=O)([O-])OP(=O)([O-])OC[C@H]1O[C@@H](n2cnc3c(N)ncnc32)[C@H](O)[C@@H]1OP(=O)([O-])[O-])[C@@H](O)C(=O)NCCC(=O)NCCS
- H(+) [hydron]: CHEBI:15378; formula H, charge 1; SMILES [H+]
Reaction SMILES (left to right): [H][C@]12N/C(=[NH+]/[C@@H]3O[C@H](CO)[C@H](OC(N)=O)[C@@H](O)[C@H]3NC(=O)C[C@@H]([NH3+])CCCNC(=O)C[C@@H]([NH3+])CCCNC(=O)C[C@@H]([NH3+])CCC[NH3+])N[C@]1([H])[C@H](O)CNC2=O.CC(=O)SCCNC(=O)CCNC(=O)[C@H](O)C(C)(C)COP(=O)([O-])OP(=O)([O-])OC[C@H]1O[C@@H](N2C=NC3=C2N=CN=C3N)[C@H](O)[C@@H]1OP(=O)([O-])[O-]>>[H][C@]12N/C(=[NH+]\[C@@H]3O[C@H](CO)[C@H](OC(N)=O)[C@@H](O)[C@H]3NC(=O)C[C@H](CCCNC(=O)C[C@@H]([NH3+])CCCNC(=O)C[C@@H]([NH3+])CCC[NH3+])NC(C)=O)N[C@]1([H])[C@H](O)CNC2=O.CC(C)(COP(=O)([O-])OP(=O)([O-])OC[C@H]1O[C@@H](N2C=NC3=C2N=CN=C3N)[C@H](O)[C@@H]1OP(=O)([O-])[O-])[C@@H](O)C(=O)NCCC(=O)NCCS.[H+]
Status: approved, chemically balanced.

Enzymes curated in Swiss-Prot (1 proteins, 1 organisms):
- Bacillus subtilis (strain 168): satA, Streptothricin acetyltransferase A (P37506; experimental; PMID:28842538)

Literature: PMID:28842538
